1-methylguanine
Homo sapiens, Comparative Toxicogenomics Database, MeSH C017515

Effects on cell and tissue processes:
- [ALKBH2 protein results in increased DNA dealkylation involved in DNA repair] which results in decreased abundance of 1-methylguanine (PMID 26919079)
